Coumarin is a scaffold for diverse bioactive natural products and synthetic drugs
The Human Gut
Microbiome Metabolizes Diverse Bioactive
Coumarins via α,β-Unsaturated Lactone Reduction. Gabrielle Mingolelli, et al. J Nat Prod. 2026 Apr 28;89(5). PMC13200227, F1

Coumarin is a scaffold for diverse bioactive natural products and synthetic drugs. (A) Pathway of coumarin metabolism by the gut microbiome. Coumarin is reduced to 3,4-dihydrocoumarin by 17 microbes (manuscript accepted) and the putative coumarin reductase, NemA, in E. coli. However, the hydrolysis of dihydrocoumarin to melilotic acid is spontaneous. (B) Structure of 12 bioactive coumarins screened in this work, with the coumarin structural core in blue and substitutions in black. 4-Hydroxycoumarins have anticoagulant activity. Furanocoumarins, osthole, and seselin have anticancer activities
